Pln (MGI:MGI:97622)
GO-CAM causal activity model. Organism: Mus musculus.

Annotated activities:
- Pln acts causally upstream of or within intracellular calcium ion homeostasis (occurs in cardiac muscle tissue; occurs in cardiac muscle cell) [PMID 10555147]
- Pln acts causally upstream of or within cardiac muscle tissue development (results in development of cardiac muscle tissue) [PMID 10555147]
- Pln acts causally upstream of or within negative regulation of heart contraction [PMID 8062415]
- Pln acts causally upstream of or within regulation of cardiac muscle contraction by regulation of the release of sequestered calcium ion (occurs in heart) [PMID 8831698]
- Pln acts causally upstream of or within adenylate cyclase-activating adrenergic receptor signaling pathway (part of heart process) [PMID 10471356]
- Pln acts causally upstream of or within Notch signaling pathway [PMID 23117660]
- Pln acts causally upstream of or within regulation of cardiac muscle cell contraction [PMID 8620604]
- Pln acts causally upstream of or within regulation of the force of heart contraction by cardiac conduction [PMID 10644605]
- Pln acts causally upstream of or within regulation of release of sequestered calcium ion into cytosol by sarcoplasmic reticulum [PMID 9118481]
- Pln acts causally upstream of or within regulation of calcium ion import [PMID 8620604]
- Pln acts causally upstream of or within regulation of the force of heart contraction [PMID 10555147]
- Pln acts causally upstream of or within regulation of ryanodine-sensitive calcium-release channel activity [PMID 10603936]
- Pln acts causally upstream of or within regulation of heart contraction [PMID 8831698]
- Pln acts causally upstream of or within regulation of relaxation of muscle [PMID 10024311]
- Pln has protein binding; input Atp2a2; occurs in heart [PMID 15201433]
Other statements:
- Pln (located in sarcoplasmic reticulum (part of cardiac muscle cell; part of heart)) [PMID 9038922]